Contezolid
KEGG drug group DG02969

Class:
  Antibacterial
  DG01789  Oxazolidinone antibiotic

Members:
  D11297  Contezolid (USAN/INN)
  D11298  Contezolid acefosamil (USAN)
